Swainston2016 - Reconstruction of human metabolic network (Recon 2.2) (BioModels MODEL1603150001): Tyrosine metabolism
Organism: Homo sapiens
117 reactions and 61 genes.

1. tyrosine 3-monooxygenase, EC 1.14.16.2
   dioxygen + 5,6,7,8-tetrahydrobiopterin + L-tyrosine => L-dopa + 4a-hydroxytetrahydrobiopterin  (cytoplasm)
   Genes: TH [HGNC:11782]
   Evidence: PMID 10727395, 9920892
   Note: SAB unlumped form based on PMID 10727395

2. 3-Hydroxy-L-tyrosine carboxy-lyase, EC 4.1.1.28
   H+ + L-dopa => CO2 + dopaminium(1+)  (cytoplasm)
   Genes: DDC [HGNC:2719]

3. 4-(2-Aminoethyl)-1,2-benzenediol:oxygen oxidoreductase(deaminating)(flavin-containing), EC 1.4.3.6
   H2O + dioxygen + dopaminium(1+) => hydrogen peroxide + ammonium + 3,4-dihydroxyphenylacetaldehyde  (cytoplasm)
   Genes: AOC2 [HGNC:549] or AOC3 [HGNC:550] or MAOA [HGNC:6833] or MAOB [HGNC:6834] or AOC1 [HGNC:80]
   Evidence: PMID 15035803, 8920635, 9653080

4. 3,4-Dihydroxyphenylacetaldehyde:NAD+ oxidoreductase, EC 1.2.1.5
   H2O + NAD(1-) + 3,4-dihydroxyphenylacetaldehyde => 2 H+ + NADH(2-) + (3,4-dihydroxyphenyl)acetate  (cytoplasm)
   Genes: ALDH3A1 [HGNC:405] or ALDH1A3 [HGNC:409] or ALDH3B1 [HGNC:410] or ALDH3B2 [HGNC:411]
   Evidence: PMID 11306106, 2071588

5. 3,4-Dihydroxyphenylacetate:amet O-methyltransferase, EC 2.1.1.6
   (3,4-dihydroxyphenyl)acetate + S-adenosyl-L-methionine => H+ + S-adenosyl-L-homocysteine + homovanillic acid  (cytoplasm)
   Genes: COMT [HGNC:2228]
   Evidence: PMID 1847521

6. 3,4-Dihydroxyphenylethyleneglycol:NAD+ oxidoreductase, EC 1.1.1.1
   H+ + NADH(2-) + 3,4-dihydroxymandelaldehyde <=> NAD(1-) + 3,4-dihydroxyphenylethyleneglycol  (cytoplasm)
   Genes: ADHFE1 [HGNC:16354] or (ADH1A [HGNC:249] and ADH1B [HGNC:250]) or (ADH1A [HGNC:249] and ADH1C [HGNC:251]) or (ADH1B [HGNC:250] and ADH1C [HGNC:251]) or ADH4 [HGNC:252] or ADH5 [HGNC:253] or ADH6 [HGNC:255] or ADH7 [HGNC:256]
   Evidence: PMID 3466164

7. 3,4-Dihydroxymandelaldehyde:NAD+ oxidoreductase, EC 1.2.1.5
   H2O + NAD(1-) + 3,4-dihydroxymandelaldehyde => 2 H+ + NADH(2-) + 3,4-dihydroxymandelic acid  (cytoplasm)
   Genes: ALDH3A1 [HGNC:405] or ALDH1A3 [HGNC:409] or ALDH3B1 [HGNC:410]
   Evidence: PMID 10424772, 12616643

8. formaldehyde dehydrogenase, EC 1.2.1.1
   NAD(1-) + formaldehyde + glutathionate(1-) <=> H+ + NADH(2-) + S-formylglutathionate(1-)  (cytoplasm)
   Genes: ADH5 [HGNC:253]
   Evidence: PMID 4436331, 8460164

9. S-Formylglutathione hydralase, EC 3.1.2.12
   H2O + S-formylglutathionate(1-) => H+ + formate + glutathionate(1-)  (cytoplasm)
   Genes: ESD [HGNC:3465]
   Evidence: PMID 4436331, 8460164

10. RE1916, EC 2.5.1.18
   glutathionate(1-) + L-dopaquinone <=> 5-S-glutathionyl-L-DOPA  (cytoplasm)
   Evidence: PMID 10903891

11. RE2296, EC 2.5.1.18
   glutathionate(1-) + dopamine o-quinone <=> 5-S-glutathionyl-dopamine  (cytoplasm)
   Evidence: PMID 10903891, 9164836

12. RE2522, EC 2.5.1.18
   glutathionate(1-) + adrenochrome <=> 5-S-glutathionyl-adrenochrome hydroquinone  (cytoplasm)
   Evidence: PMID 9038184, 9164836

13. RE2523, EC 2.5.1.18
   glutathionate(1-) + noradrenochrome <=> 5-S-glutathionyl-noradrenochrome hydroquinone  (cytoplasm)
   Evidence: PMID 9038184, 9164836

14. RE2524, EC 2.5.1.18
   glutathionate(1-) + L-dopachromate <=> 5-S-glutathionyl-dopachrome hydroquinone  (cytoplasm)
   Evidence: PMID 10903891

15. RE2525, EC 2.5.1.18
   glutathionate(1-) + 5,6-dihydroxyindole <=> 5-S-glutathionyl-aminochrome reduced  (cytoplasm)
   Evidence: PMID 10783391, 12042665, 12618591, 12720545, 14742434, 1885604, 2034681, 2345169, 7587384, 7789971, 8276420, 8307579, 8473333, 8617495, 8703034, 9278457, 9396740, 9417084, 9480897, 9503014

16. RE3198
   H+ + NADH(2-) + L-dopachromate <=> NAD(1-) + leucodopachrome  (cytoplasm)
   Evidence: PMID 11744399

17. L-dopachrome isomerase 1, EC 1.14.18.1
   dioxygen + 2 leucodopachrome => 2 H2O + 2 L-dopachromate  (cytoplasm)
   Genes: TYR [HGNC:12442]
   Evidence: PMID 5294951

18. Dopachrome tautomerase, EC 5.3.3.12
   L-dopachromate => 5,6-dihydroxyindole-2-carboxylate  (cytoplasm)
   Genes: DCT [HGNC:2709]
   Evidence: PMID 8148378
   Note: ISOMERASE SAB added EC and adjusted compounds for balance

19. Tyrosinase
   5,6-dihydroxyindole-2-carboxylate => Melanin  (cytoplasm)
   Genes: TYRP1 [HGNC:12450] or TYR [HGNC:12442]
   Evidence: PMID 9434945
   Note: SAB This reaction is probably supposed to be a polymerization, but the details are not known.

20. RE3201, EC 1.14.18.1
   dioxygen + 5,6-dihydroxyindole-2-carboxylate => hydrogen peroxide + 5,6-indolequinone-2-carboxylate  (cytoplasm)
   Evidence: PMID 11171088

21. RE1653, EC 1.6.5.5
   NADPH(4-) + 2 L-dopachromate <=> H+ + NADP(3-) + 2 dopachrome o-semiquinone  (cytoplasm)
   Evidence: PMID 10903891, 12582999

22. 3,4-Dihydroxyphenylacetaldehyde:NADP+ oxidoreductase, EC 1.2.1.5
   H2O + NADP(3-) + 3,4-dihydroxyphenylacetaldehyde => 2 H+ + NADPH(4-) + (3,4-dihydroxyphenyl)acetate  (cytoplasm)
   Genes: ALDH3A1 [HGNC:405] or ALDH3B1 [HGNC:410] or ALDH3B2 [HGNC:411]
   Evidence: PMID 11306106, 2071588

23. Hydrogen peroxide synthesis (NADPH dependent), EC 1.6.3.1
   dioxygen + H+ + NADPH(4-) => hydrogen peroxide + NADP(3-)  (cytoplasm)
   Genes: DUOX2 [HGNC:13273] or DUOX1 [HGNC:3062]
   Evidence: PMID 15677770, 15972824
   Note: SAB lumped reaction--first O2 goes to superoxide radical, then dismutes to H2O2

24. 3,4-Dihydroxymandelaldehyde:NADP+ oxidoreductase, EC 1.2.1.5
   H2O + NADP(3-) + 3,4-dihydroxymandelaldehyde => 2 H+ + NADPH(4-) + 3,4-dihydroxymandelic acid  (cytoplasm)
   Genes: ALDH3B1 [HGNC:410] or ALDH3B2 [HGNC:411]
   Evidence: PMID 10424772, 12616643

25. RE1651, EC 1.6.5.5
   H+ + NADPH(4-) + 2 5,6-dihydroxyindole <=> NADP(3-) + 2 aminochrome o-semiquinone  (cytoplasm)

26. 3-Methoxy-4-hydroxyphenylglycolaldehyde:NADP+ oxidoreductase, EC 1.2.1.5
   H2O + NADP(3-) + 3-Methoxy-4-hydroxyphenylglycolaldehyde => 2 H+ + NADPH(4-) + vanillylmandelate  (cytoplasm)
   Genes: ALDH3A1 [HGNC:405] or ALDH1A3 [HGNC:409] or ALDH3B1 [HGNC:410] or ALDH3B2 [HGNC:411]

27. RE2520, EC 1.6.5.5
   NADPH(4-) + 2 adrenochrome <=> H+ + NADP(3-) + 2 adrenochrome o-semiquinone  (cytoplasm)
   Evidence: PMID 9164836

28. 4-Hydroxyphenylacetaldehyde:NADP+ oxidoreductase, EC 1.2.1.5
   H2O + NADP(3-) + (4-hydroxyphenyl)acetaldehyde => 2 H+ + NADPH(4-) + 4-hydroxyphenylacetate  (cytoplasm)
   Genes: ALDH3A1 [HGNC:405] or ALDH1A3 [HGNC:409] or ALDH3B1 [HGNC:410] or ALDH3B2 [HGNC:411]
   Evidence: PMID 3753983

29. RE2521, EC 1.6.5.5
   NADPH(4-) + 2 noradrenochrome <=> H+ + NADP(3-) + 2 noradrenochrome o-semiquinone  (cytoplasm)
   Evidence: PMID 9164836

30. 3-Methoxy-4-hydroxyphenylacetaldehyde:NAD+ oxidoreductase, EC 1.2.1.5
   H2O + NAD(1-) + (4-hydroxy-3-methoxyphenyl)acetaldehyde => 2 H+ + NADH(2-) + homovanillic acid  (cytoplasm)
   Genes: ALDH3A1 [HGNC:405] or ALDH1A3 [HGNC:409] or ALDH3B1 [HGNC:410] or ALDH3B2 [HGNC:411]
   Evidence: PMID 6422947, 9732974

31. 3-Methoxy-4-hydroxyphenylglycolaldehyde:NAD+ oxidoreductase, EC 1.2.1.5
   H2O + NAD(1-) + 3-Methoxy-4-hydroxyphenylglycolaldehyde => 2 H+ + NADH(2-) + vanillylmandelate  (cytoplasm)
   Genes: ALDH3A1 [HGNC:405] or ALDH1A3 [HGNC:409] or ALDH3B1 [HGNC:410] or ALDH3B2 [HGNC:411]

32. RE1927
   3,4-dihydroxyphenylacetaldehyde + dopaminium(1+) <=> H2O + norlaudanosoline  (cytoplasm)
   Evidence: PMID 10556560, 8891913

33. dopamine beta-monooxygenase, EC 1.14.17.1
   dioxygen + dopaminium(1+) + L-ascorbate => H2O + noradrenaline + dehydroascorbide(1-)  (cytoplasm)
   Genes: MOXD1 [HGNC:21063] or DBH [HGNC:2689]

34. 4-[(1R)-2-Amino-1-hydroxyethyl]-1,2-benzenediol:oxygen oxidoreductase(deaminating)(flavin-containing), EC 1.4.3.4
   H2O + dioxygen + noradrenaline => hydrogen peroxide + ammonium + 3,4-dihydroxymandelaldehyde  (cytoplasm)
   Genes: MAOA [HGNC:6833] or MAOB [HGNC:6834]
   Evidence: PMID 15035803, 8920635, 9653080

35. noradrenaline N-methyltransferase, EC 2.1.1.28
   S-adenosyl-L-methionine + noradrenaline => H+ + S-adenosyl-L-homocysteine + adrenaline  (cytoplasm)
   Genes: PNMT [HGNC:9160]

36. 4-[(1R)-1-Hydroxy-2-(methylamino)ethyl]-1,2-benzenediol:oxygen oxidoreductase(deaminating)(flavin-containing), EC 1.4.3.4
   H2O + dioxygen + adrenaline => hydrogen peroxide + 3,4-dihydroxymandelaldehyde + methylammonium  (cytoplasm)
   Genes: MAOA [HGNC:6833] or MAOB [HGNC:6834]
   Evidence: PMID 15035803, 8920635, 9653080

37. Methylamine oxidase, EC 1.4.3.6
   H2O + dioxygen + methylammonium => hydrogen peroxide + ammonium + formaldehyde  (cytoplasm)
   Genes: AOC2 [HGNC:549] or AOC3 [HGNC:550] or AOC1 [HGNC:80]
   Evidence: PMID 11136547, 14715500, 9131641

38. RE2130
   dopaminium(1+) + formaldehyde <=> H2O + 6,7-dihydroxy-1,2,3,4-tetrahydroisoquinoline  (cytoplasm)
   Evidence: PMID 8891913

39. RE2131
   adrenaline + formaldehyde <=> H2O + H+ + N-methyl-4,6,7-trihydroxy-1,2,3,4-tetrahydroisoquinoline  (cytoplasm)
   Evidence: PMID 8891913

40. RE2132
   noradrenaline + formaldehyde <=> H2O + 4,6,7-trihydroxy-1,2,3,4-tetrahydroisoquinoline  (cytoplasm)
   Evidence: PMID 8891913

41. S-Adenosyl-L-methionine:catechol O-methyltransferase, EC 2.1.1.6
   S-adenosyl-L-methionine + adrenaline => H+ + S-adenosyl-L-homocysteine + L-Metanephrine  (cytoplasm)
   Genes: COMTD1 [HGNC:26309]
   Evidence: PMID 7897657
   Note: copied SAB's original NJ

42. RN0013, EC 2.1.1.13
   adrenaline + dioxygen => H+ + adrenochrome + 2 H2O  (cytoplasm)

43. Norepinephrine Sulfotransferase, EC 2.8.2.1
   3'-phosphonato-5'-adenylyl sulfate(4-) + noradrenaline => H+ + adenosine 3',5'-bismonophosphate(4-) + Sulfate derivative of norepinephrine  (cytoplasm)
   Genes: SULT1A3 [HGNC:11455]
   Evidence: PMID 11535246, 15293241
   Note: RS/TV (6/14/05)

44. S-Adenosyl-L-methionine:catechol O-methyltransferase, EC 2.1.1.6
   S-adenosyl-L-methionine + noradrenaline => H+ + S-adenosyl-L-homocysteine + L-Normetanephrine  (cytoplasm)
   Genes: COMT [HGNC:2228] or COMTD1 [HGNC:26309]

45. monoamine oxidase (L-Normetanephrine), EC 1.4.3.4
   H2O + dioxygen + L-Normetanephrine => hydrogen peroxide + ammonium + 3-Methoxy-4-hydroxyphenylglycolaldehyde  (cytoplasm)
   Genes: MAOA [HGNC:6833] or MAOB [HGNC:6834]
   Evidence: PMID 15035803, 8920635, 9653080

46. Dopamine:amet O-methyltransferase, EC 2.1.1.6
   S-adenosyl-L-methionine + dopaminium(1+) => H+ + S-adenosyl-L-homocysteine + 3-Methoxytyramine  (cytoplasm)
   Genes: COMT [HGNC:2228]
   Evidence: PMID 1847521

47. 3-Methoxytyramine:oxygen oxidoreductase (deaminating), EC 1.4.3.4
   H2O + dioxygen + 3-Methoxytyramine => hydrogen peroxide + ammonium + (4-hydroxy-3-methoxyphenyl)acetaldehyde  (cytoplasm)
   Genes: MAOA [HGNC:6833] or MAOB [HGNC:6834]
   Evidence: PMID 10867119

48. RE1925
   3-Methoxytyramine + acetaldehyde <=> H2O + N-methylsalsolinol  (cytoplasm)
   Evidence: PMID 10556560, 8891913

49. Dopamine Sulfotransferase, EC 2.8.2.1
   3'-phosphonato-5'-adenylyl sulfate(4-) + dopaminium(1+) => H+ + adenosine 3',5'-bismonophosphate(4-) + dopamine 3-O-sulfate  (cytoplasm)
   Genes: SULT1A1 [HGNC:11453] or SULT1A2 [HGNC:11454] or SULT1A3 [HGNC:11455]
   Evidence: PMID 11535246, 15293241
   Note: RS/TV (6/14/2005)

50. RE1918
   dopaminium(1+) + acetaldehyde <=> H2O + (-)-Salsolinol  (cytoplasm)
   Evidence: PMID 10556560, 8891913

51. RE1922, EC 2.1.1.6
   S-adenosyl-L-methionine + (-)-Salsolinol => H+ + S-adenosyl-L-homocysteine + (-)-Salsoline  (cytoplasm)
   Evidence: PMID 10556560, 8891913

52. RE1923, EC 2.1.1.6
   S-adenosyl-L-methionine + (-)-Salsolinol => H+ + S-adenosyl-L-homocysteine + N-methylsalsolinol  (cytoplasm)
   Evidence: PMID 10556560, 8891913

53. RE2384
   S-adenosyl-L-methionine + (-)-Salsolinol => H+ + S-adenosyl-L-homocysteine + (R)-1,2-dimethyl-5,6-dihydroxy-tetrahydroisoquinoline  (cytoplasm)
   Evidence: PMID 11008878

54. RE1919
   pyruvate + dopaminium(1+) <=> H2O + salsolinol 1-carboxylate  (cytoplasm)
   Evidence: PMID 10556560, 8891914

55. RE1920, EC 2.1.1.6
   S-adenosyl-L-methionine + salsolinol 1-carboxylate => H+ + S-adenosyl-L-homocysteine + salsoline-1-carboxylate  (cytoplasm)
   Evidence: PMID 10556560, 8891913

56. Tyrosine:dopa oxidase (dopaquinone producing 2), EC 1.14.18.1
   dioxygen + 2 L-dopa => 2 H2O + 2 L-dopaquinone  (cytoplasm)
   Genes: TYR [HGNC:12442]
   Evidence: PMID 5294951

57. Dopaquinone isomerase 1
   L-dopaquinone => H+ + leucodopachrome  (cytoplasm)
   Evidence: PMID 5294951

58. RE1915
   L-cysteine + L-dopaquinone <=> 5-S-cysteinyldopa  (cytoplasm)
   Evidence: PMID 8819121, 8931873

59. RE1917
   L-dopaquinone + 5-S-cysteinyldopa <=> L-dopa + 5-(S-L-cysteinyl)-dopaquinone  (cytoplasm)
   Evidence: PMID 10903891

60. RE2122, EC 2.1.1.6
   S-adenosyl-L-methionine + L-dopa => H+ + S-adenosyl-L-homocysteine + 3-O-methyldopa  (cytoplasm)
   Evidence: PMID 12075857

61. L-Tyrosine carboxy-lyase, EC 4.1.1.28
   H+ + L-tyrosine => CO2 + tyraminium  (cytoplasm)
   Genes: DDC [HGNC:2719]
   Evidence: PMID 6131938
   Note: SAB KEGG also says EC 4.1.1.28

62. Tyramine Sulfotransferase, EC 2.8.2.1
   3'-phosphonato-5'-adenylyl sulfate(4-) + tyraminium => H+ + adenosine 3',5'-bismonophosphate(4-) + Tyramine O-sulfate  (cytoplasm)
   Genes: SULT1A1 [HGNC:11453] or SULT1A3 [HGNC:11455]
   Evidence: PMID 11535246, 15293241
   Note: TV/RS (6/14/05)

63. Tyramine:oxygen oxidoreductase(deaminating)(flavin-containing) (cytosol), EC 1.4.3.6
   H2O + dioxygen + tyraminium => hydrogen peroxide + ammonium + (4-hydroxyphenyl)acetaldehyde  (cytoplasm)
   Genes: MAOA [HGNC:6833] or MAOB [HGNC:6834]
   Evidence: PMID 11336106, 14697899, 8255365
   Note: SAB also 1.4.3.4

64. RE2124, EC 2.1.1.6
   S-adenosyl-L-methionine + tyraminium => H+ + S-adenosyl-L-homocysteine + N-methyltyraminium  (cytoplasm)
   Evidence: PMID 10552930, 9813302

65. Tyrosine:dopa oxidase, EC 1.14.18.1
   dioxygen + 2 L-tyrosine => 2 L-dopa  (cytoplasm)
   Genes: TYR [HGNC:12442]
   Evidence: PMID 5294951

66. tyrosine transaminase, EC 2.6.1.5
   2-oxoglutarate(2-) + L-tyrosine <=> 3-(4-hydroxyphenyl)pyruvate + L-glutamate(1-)  (cytoplasm)
   Genes: TAT [HGNC:11573] or GOT1 [HGNC:4432]

67. 4-Hydroxyphenylpyruvate:oxygen oxidoreductase, EC 1.13.11.27
   dioxygen + 3-(4-hydroxyphenyl)pyruvate => CO2 + homogentisate  (cytoplasm)
   Genes: HPD [HGNC:5147]

68. Homogentisate:oxygen 1,2-oxidoreductase (decyclizing), EC 1.13.11.5
   dioxygen + homogentisate => H+ + 4-maleylacetoacetate  (cytoplasm)
   Genes: HGD [HGNC:4892]

69. maleylacetoacetate isomerase, EC 5.2.1.2
   4-maleylacetoacetate => 4-fumarylacetoacetate(2-)  (cytoplasm)
   Genes: GSTZ1 [HGNC:4643] or GSTZ1 [HGNC:4643] or GSTZ1 [HGNC:4643]
   Evidence: PMID 10373324

70. fumarylacetoacetase, EC 3.7.1.2
   H2O + 4-fumarylacetoacetate(2-) => H+ + acetoacetate + fumarate(2-)  (cytoplasm)
   Genes: FAH [HGNC:3579]

71. tyrosine transaminase, mitochondrial, EC 2.6.1.5
   2-oxoglutarate(2-) + L-tyrosine <=> 3-(4-hydroxyphenyl)pyruvate + L-glutamate(1-)  (mitochondrion)
   Genes: TAT [HGNC:11573] or GOT2 [HGNC:4433]
   Evidence: PMID 1973834

72. RE0908, EC 3.1.6.2
   H2O + 3,3-diiodo-L-thyronine 4-O-sulfate <=> H+ + sulfate + 3,3'-diiodo-L-thyronine  (Golgi apparatus)
   Genes: STS [HGNC:11425]
   Evidence: PMID 11861502, 2765556, 3988241, 7263841, 8767510

73. RE0916, EC 3.1.6.2
   H2O + 3,5-diiodo-L-thyronine 4-O-sulfate <=> H+ + sulfate + 3,5-diiodo-L-thyronine  (Golgi apparatus)
   Genes: STS [HGNC:11425]
   Evidence: PMID 11861502, 2765556, 3988241, 7263841, 8767510

74. RE0918, EC 3.1.6.2
   H2O + 3-monoiodo-L-thyronine 4-O-sulfate <=> H+ + sulfate + 3-monoiodo-L-thyronine  (Golgi apparatus)
   Genes: STS [HGNC:11425]
   Evidence: PMID 11861502, 2765556, 3988241, 7263841, 8767510

75. RE0908, EC 3.1.6.2
   H2O + 3,3-diiodo-L-thyronine 4-O-sulfate <=> H+ + sulfate + 3,3'-diiodo-L-thyronine  (endoplasmic reticulum)
   Genes: STS [HGNC:11425]
   Evidence: PMID 11861502, 2765556, 3988241, 7263841, 8767510

76. RE0923, EC 2.4.1.17
   UDP-alpha-D-glucuronate(3-) + 3,3'-diiodo-L-thyronine => H+ + UDP(3-) + 3,3-diiodo-L-thyronine-beta-D-glucuronoside  (endoplasmic reticulum)
   Genes: UGT1A1 [HGNC:12530] or UGT1A10 [HGNC:12531] or UGT1A3 [HGNC:12535] or UGT1A4 [HGNC:12536] or UGT1A5 [HGNC:12537] or UGT1A6 [HGNC:12538] or UGT1A7 [HGNC:12539] or UGT1A9 [HGNC:12541] or UGT2B10 [HGNC:12544] or UGT2B11 [HGNC:12545] or UGT2B15 [HGNC:12546] or UGT2B17 [HGNC:12547] or UGT2B4 [HGNC:12553] or UGT2B7 [HGNC:12554] or UGT2B28 [HGNC:13479]
   Evidence: PMID 7263841

77. RE0916, EC 3.1.6.2
   H2O + 3,5-diiodo-L-thyronine 4-O-sulfate <=> H+ + sulfate + 3,5-diiodo-L-thyronine  (endoplasmic reticulum)
   Genes: STS [HGNC:11425]
   Evidence: PMID 11861502, 2765556, 3988241, 7263841, 8767510

78. RE0919, EC 2.4.1.17
   UDP-alpha-D-glucuronate(3-) + 3,5-diiodo-L-thyronine => H+ + UDP(3-) + 3,5-diiodo-L-thyronine-beta-D-glucuronoside  (endoplasmic reticulum)
   Genes: UGT1A1 [HGNC:12530] or UGT1A10 [HGNC:12531] or UGT1A3 [HGNC:12535] or UGT1A4 [HGNC:12536] or UGT1A5 [HGNC:12537] or UGT1A6 [HGNC:12538] or UGT1A7 [HGNC:12539] or UGT1A9 [HGNC:12541] or UGT2B10 [HGNC:12544] or UGT2B11 [HGNC:12545] or UGT2B15 [HGNC:12546] or UGT2B17 [HGNC:12547] or UGT2B4 [HGNC:12553] or UGT2B7 [HGNC:12554] or UGT2B28 [HGNC:13479]
   Evidence: PMID 3988241, 7263841, 8333863

79. RE0918, EC 3.1.6.2
   H2O + 3-monoiodo-L-thyronine 4-O-sulfate <=> H+ + sulfate + 3-monoiodo-L-thyronine  (endoplasmic reticulum)
   Genes: STS [HGNC:11425]
   Evidence: PMID 11861502, 2765556, 3988241, 7263841, 8767510

80. RE0916, EC 3.1.6.2
   H2O + 3,5-diiodo-L-thyronine 4-O-sulfate <=> H+ + sulfate + 3,5-diiodo-L-thyronine  (cytoplasm)
   Evidence: PMID 11861502, 2765556, 3988241, 7263841, 8767510

81. RE0919, EC 2.4.1.17
   UDP-alpha-D-glucuronate(3-) + 3,5-diiodo-L-thyronine => H+ + UDP(3-) + 3,5-diiodo-L-thyronine-beta-D-glucuronoside  (cytoplasm)
   Genes: UGT1A1 [HGNC:12530]
   Evidence: PMID 3988241, 7263841, 8333863

82. RE0908, EC 3.1.6.2
   H2O + 3,3-diiodo-L-thyronine 4-O-sulfate <=> H+ + sulfate + 3,3'-diiodo-L-thyronine  (cytoplasm)
   Evidence: PMID 11861502, 2765556, 3988241, 7263841, 8767510

83. RE0912
   3'-phosphonato-5'-adenylyl sulfate(4-) + 3,3'-diiodo-L-thyronine => H+ + adenosine 3',5'-bismonophosphate(4-) + 3,3-diiodo-L-thyronine 4-O-sulfate  (cytoplasm)
   Genes: SULT1A3 [HGNC:11455] or SULT4A1 [HGNC:14903]
   Evidence: PMID 10199779, 11397879, 12039030, 8767510, 9463486

84. RE0923, EC 2.4.1.17
   UDP-alpha-D-glucuronate(3-) + 3,3'-diiodo-L-thyronine => H+ + UDP(3-) + 3,3-diiodo-L-thyronine-beta-D-glucuronoside  (cytoplasm)
   Genes: UGT1A1 [HGNC:12530]
   Evidence: PMID 7263841

85. RE0918, EC 3.1.6.2
   H2O + 3-monoiodo-L-thyronine 4-O-sulfate <=> H+ + sulfate + 3-monoiodo-L-thyronine  (cytoplasm)
   Evidence: PMID 11861502, 2765556, 3988241, 7263841, 8767510

86. RE0920, EC 2.4.1.17
   UDP-alpha-D-glucuronate(3-) + L-thyroxine => H+ + UDP(3-) + 3,5,3,5-tetraiodo-L-thyronine-beta-D-glucuronoside  (endoplasmic reticulum)
   Genes: UGT1A1 [HGNC:12530] or UGT1A10 [HGNC:12531] or UGT1A3 [HGNC:12535] or UGT1A4 [HGNC:12536] or UGT1A5 [HGNC:12537] or UGT1A6 [HGNC:12538] or UGT1A7 [HGNC:12539] or UGT1A9 [HGNC:12541] or UGT2B10 [HGNC:12544] or UGT2B11 [HGNC:12545] or UGT2B15 [HGNC:12546] or UGT2B17 [HGNC:12547] or UGT2B4 [HGNC:12553] or UGT2B7 [HGNC:12554] or UGT2B28 [HGNC:13479]
   Evidence: PMID 7263841, 8405382

87. RE0921, EC 2.4.1.17
   UDP-alpha-D-glucuronate(3-) + 3,3,5 - triiodothyronine => H+ + UDP(3-) + 3,3,5-triiodo-L-thyronine-beta-D-glucuronoside  (cytoplasm)
   Genes: UGT1A1 [HGNC:12530]
   Evidence: PMID 1339448, 7263841, 8405382

88. RE0921, EC 2.4.1.17
   UDP-alpha-D-glucuronate(3-) + 3,3,5 - triiodothyronine => H+ + UDP(3-) + 3,3,5-triiodo-L-thyronine-beta-D-glucuronoside  (endoplasmic reticulum)
   Genes: UGT1A1 [HGNC:12530] or UGT1A10 [HGNC:12531] or UGT1A3 [HGNC:12535] or UGT1A4 [HGNC:12536] or UGT1A5 [HGNC:12537] or UGT1A6 [HGNC:12538] or UGT1A7 [HGNC:12539] or UGT1A9 [HGNC:12541] or UGT2B10 [HGNC:12544] or UGT2B11 [HGNC:12545] or UGT2B15 [HGNC:12546] or UGT2B17 [HGNC:12547] or UGT2B4 [HGNC:12553] or UGT2B7 [HGNC:12554] or UGT2B28 [HGNC:13479]
   Evidence: PMID 1339448, 7263841, 8405382

89. RE0922, EC 2.4.1.17
   UDP-alpha-D-glucuronate(3-) + 3,3',5-triiodo-L-thyronine => H+ + UDP(3-) + 3,5,3-triiodo-L-thyronine-beta-D-glucuronoside  (endoplasmic reticulum)
   Genes: UGT1A1 [HGNC:12530] or UGT1A10 [HGNC:12531] or UGT1A3 [HGNC:12535] or UGT1A4 [HGNC:12536] or UGT1A5 [HGNC:12537] or UGT1A6 [HGNC:12538] or UGT1A7 [HGNC:12539] or UGT1A9 [HGNC:12541] or UGT2B10 [HGNC:12544] or UGT2B11 [HGNC:12545] or UGT2B15 [HGNC:12546] or UGT2B17 [HGNC:12547] or UGT2B4 [HGNC:12553] or UGT2B7 [HGNC:12554] or UGT2B28 [HGNC:13479]
   Evidence: PMID 7263841, 8405382

90. RE0924, EC 2.4.1.17
   UDP-alpha-D-glucuronate(3-) + 3,5,3,5-tetraiodothyroacetate => H+ + UDP(3-) + 3,5,3,5-tetraiodothyroacetate-beta-D-glucuronoside  (cytoplasm)
   Genes: UGT1A1 [HGNC:12530]
   Evidence: PMID 3090812, 7364927, 8070342, 9633995

91. RE0924, EC 2.4.1.17
   UDP-alpha-D-glucuronate(3-) + 3,5,3,5-tetraiodothyroacetate => H+ + UDP(3-) + 3,5,3,5-tetraiodothyroacetate-beta-D-glucuronoside  (endoplasmic reticulum)
   Genes: UGT1A1 [HGNC:12530] or UGT1A10 [HGNC:12531] or UGT1A3 [HGNC:12535] or UGT1A4 [HGNC:12536] or UGT1A5 [HGNC:12537] or UGT1A6 [HGNC:12538] or UGT1A7 [HGNC:12539] or UGT1A9 [HGNC:12541] or UGT2B10 [HGNC:12544] or UGT2B11 [HGNC:12545] or UGT2B15 [HGNC:12546] or UGT2B17 [HGNC:12547] or UGT2B4 [HGNC:12553] or UGT2B7 [HGNC:12554] or UGT2B28 [HGNC:13479]
   Evidence: PMID 3090812, 7364927, 8070342, 9633995

92. RE0925, EC 2.4.1.17
   UDP-alpha-D-glucuronate(3-) + 3,3,5-triiodothyroacetate => H+ + UDP(3-) + 3,3,5-triiodothyroacetate-beta-D-glucuronoside  (cytoplasm)
   Genes: UGT1A1 [HGNC:12530]
   Evidence: PMID 2229315, 8070342, 9633995

93. RE0925, EC 2.4.1.17
   UDP-alpha-D-glucuronate(3-) + 3,3,5-triiodothyroacetate => H+ + UDP(3-) + 3,3,5-triiodothyroacetate-beta-D-glucuronoside  (endoplasmic reticulum)
   Genes: UGT1A1 [HGNC:12530] or UGT1A10 [HGNC:12531] or UGT1A3 [HGNC:12535] or UGT1A4 [HGNC:12536] or UGT1A5 [HGNC:12537] or UGT1A6 [HGNC:12538] or UGT1A7 [HGNC:12539] or UGT1A9 [HGNC:12541] or UGT2B10 [HGNC:12544] or UGT2B11 [HGNC:12545] or UGT2B15 [HGNC:12546] or UGT2B17 [HGNC:12547] or UGT2B4 [HGNC:12553] or UGT2B7 [HGNC:12554] or UGT2B28 [HGNC:13479]
   Evidence: PMID 2229315, 8070342, 9633995

94. RE0927, EC 2.4.1.17
   UDP-alpha-D-glucuronate(3-) + 3,5,3-triiodothyroacetate => H+ + UDP(3-) + 3,5,3-triiodothyroacetate-beta-D-glucuronoside  (cytoplasm)
   Genes: UGT1A1 [HGNC:12530]
   Evidence: PMID 2229315, 8070342, 9633995

95. RE0927, EC 2.4.1.17
   UDP-alpha-D-glucuronate(3-) + 3,5,3-triiodothyroacetate => H+ + UDP(3-) + 3,5,3-triiodothyroacetate-beta-D-glucuronoside  (endoplasmic reticulum)
   Genes: UGT1A1 [HGNC:12530] or UGT1A10 [HGNC:12531] or UGT1A3 [HGNC:12535] or UGT1A4 [HGNC:12536] or UGT1A5 [HGNC:12537] or UGT1A6 [HGNC:12538] or UGT1A7 [HGNC:12539] or UGT1A9 [HGNC:12541] or UGT2B10 [HGNC:12544] or UGT2B11 [HGNC:12545] or UGT2B15 [HGNC:12546] or UGT2B17 [HGNC:12547] or UGT2B4 [HGNC:12553] or UGT2B7 [HGNC:12554] or UGT2B28 [HGNC:13479]
   Evidence: PMID 2229315, 8070342, 9633995

96. RE0928, EC 2.4.1.17
   UDP-alpha-D-glucuronate(3-) + 3,5-diiodothyroacetate => H+ + UDP(3-) + 3,5-diiodothyroacetate-beta-D-glucuronoside  (cytoplasm)
   Genes: UGT1A1 [HGNC:12530]
   Evidence: PMID 2627761, 7410532, 8070342, 9633995

97. RE0928, EC 2.4.1.17
   UDP-alpha-D-glucuronate(3-) + 3,5-diiodothyroacetate => H+ + UDP(3-) + 3,5-diiodothyroacetate-beta-D-glucuronoside  (endoplasmic reticulum)
   Genes: UGT1A1 [HGNC:12530] or UGT1A10 [HGNC:12531] or UGT1A3 [HGNC:12535] or UGT1A4 [HGNC:12536] or UGT1A5 [HGNC:12537] or UGT1A6 [HGNC:12538] or UGT1A7 [HGNC:12539] or UGT1A9 [HGNC:12541] or UGT2B10 [HGNC:12544] or UGT2B11 [HGNC:12545] or UGT2B15 [HGNC:12546] or UGT2B17 [HGNC:12547] or UGT2B4 [HGNC:12553] or UGT2B7 [HGNC:12554] or UGT2B28 [HGNC:13479]
   Evidence: PMID 2627761, 7410532, 8070342, 9633995

98. RE1916, EC 2.5.1.18
   glutathionate(1-) + L-dopaquinone <=> 5-S-glutathionyl-L-DOPA  (peroxisome)
   Genes: GSTK1 [HGNC:16906]
   Evidence: PMID 10903891

99. RE2296, EC 2.5.1.18
   glutathionate(1-) + dopamine o-quinone <=> 5-S-glutathionyl-dopamine  (peroxisome)
   Genes: GSTK1 [HGNC:16906]
   Evidence: PMID 10903891, 9164836

100. RE2522, EC 2.5.1.18
   glutathionate(1-) + adrenochrome <=> 5-S-glutathionyl-adrenochrome hydroquinone  (peroxisome)
   Genes: GSTK1 [HGNC:16906]
   Evidence: PMID 9038184, 9164836

101. RE2523, EC 2.5.1.18
   glutathionate(1-) + noradrenochrome <=> 5-S-glutathionyl-noradrenochrome hydroquinone  (peroxisome)
   Genes: GSTK1 [HGNC:16906]
   Evidence: PMID 9038184, 9164836

102. RE2524, EC 2.5.1.18
   glutathionate(1-) + L-dopachromate <=> 5-S-glutathionyl-dopachrome hydroquinone  (peroxisome)
   Genes: GSTK1 [HGNC:16906]
   Evidence: PMID 10903891

103. RE2525, EC 2.5.1.18
   glutathionate(1-) + 5,6-dihydroxyindole <=> 5-S-glutathionyl-aminochrome reduced  (peroxisome)
   Genes: GSTK1 [HGNC:16906]
   Evidence: PMID 10783391, 12042665, 12618591, 12720545, 14742434, 1885604, 2034681, 2345169, 7587384, 7789971, 8276420, 8307579, 8473333, 8617495, 8703034, 9278457, 9396740, 9417084, 9480897, 9503014

104. RE3095, EC 1.11.1.7
   2 H2O + dopamine o-quinone => hydrogen peroxide + dopaminium(1+)  (cytoplasm)
   Genes: TPO [HGNC:12015] or PRDX6 [HGNC:16753]
   Evidence: PMID 9164836

105. RE3095, EC 1.11.1.7
   2 H2O + dopamine o-quinone => hydrogen peroxide + dopaminium(1+)  (lysosome)
   Genes: PRDX6 [HGNC:16753] or MPO [HGNC:7218]
   Evidence: PMID 9164836

106. RE3095, EC 1.11.1.7
   2 H2O + dopamine o-quinone => hydrogen peroxide + dopaminium(1+)  (peroxisome)
   Evidence: PMID 9164836

107. RE3233, EC 1.14.18.1
   dioxygen + hordenine => H2O + N,N-dimethyldopaminequinone  (cytoplasm)
   Evidence: PMID 10620346

108. RE3233, EC 1.14.18.1
   hordenine + dioxygen => H2O + N,N-dimethyldopaminequinone  (Golgi apparatus)
   Genes: TYR [HGNC:12442]
   Evidence: PMID 10620346

109. RE3233, EC 1.14.18.1
   dioxygen + hordenine => H2O + N,N-dimethyldopaminequinone  (lysosome)
   Genes: TYR [HGNC:12442]
   Evidence: PMID 10620346

110. Iodide:hydrogen-peroxide oxidoreductase 2, EC 1.11.1.8
   3-iodo-L-tyrosine + diiodine => H+ + iodide + 3,5-diiodo-L-tyrosine  (cytoplasm)
   Genes: TPO [HGNC:12015]
   Evidence: PMID 2997169
   Note: SAB H + I instead of HI

111. Iodide:hydrogen-peroxide oxidoreductase 3, EC 1.11.1.8
   hydrogen peroxide + 3-iodo-L-tyrosine + 3,5-diiodo-L-tyrosine => 2 H2O + 2-aminoacrylic acid + 3,3',5-triiodo-L-thyronine  (cytoplasm)
   Genes: TPO [HGNC:12015]
   Evidence: PMID 2997169, 3153466, 3475693

112. Triiodothyronine Sulfotransferase, EC 2.8.2.1
   3'-phosphonato-5'-adenylyl sulfate(4-) + 3,3',5-triiodo-L-thyronine => H+ + adenosine 3',5'-bismonophosphate(4-) + 3,3',5-triiodo-L-thyronine sulfate  (cytoplasm)
   Genes: SULT1A1 [HGNC:11453] or SULT1A3 [HGNC:11455]
   Evidence: PMID 11535246, 15293241
   Note: RS/TV (6/14/05)

113. RE0922, EC 2.4.1.17
   UDP-alpha-D-glucuronate(3-) + 3,3',5-triiodo-L-thyronine => H+ + UDP(3-) + 3,5,3-triiodo-L-thyronine-beta-D-glucuronoside  (cytoplasm)
   Genes: UGT1A1 [HGNC:12530]
   Evidence: PMID 7263841, 8405382

114. Iodide:hydrogen-peroxide oxidoreductase 4, EC 1.11.1.8
   hydrogen peroxide + 2 3,5-diiodo-L-tyrosine => 2 H2O + 2-aminoacrylic acid + L-thyroxine  (cytoplasm)
   Genes: TPO [HGNC:12015]
   Evidence: PMID 2997169, 3153466, 3475693

115. RE0920, EC 2.4.1.17
   UDP-alpha-D-glucuronate(3-) + L-thyroxine => H+ + UDP(3-) + 3,5,3,5-tetraiodo-L-thyronine-beta-D-glucuronoside  (cytoplasm)
   Genes: UGT1A1 [HGNC:12530]
   Evidence: PMID 7263841, 8405382

116. thyroid peroxidase, EC 1.11.1.7
   hydrogen peroxide + 2 H+ + 2 iodide => 2 H2O + diiodine  (cytoplasm)
   Genes: TPO [HGNC:12015]
   Evidence: PMID 3153466, 3475693

117. Iodide:hydrogen-peroxide oxidoreductase, EC 1.11.1.8
   diiodine + L-tyrosine => H+ + iodide + 3-iodo-L-tyrosine  (cytoplasm)
   Genes: TPO [HGNC:12015]
   Evidence: PMID 2997169, 3153466, 3475693
   Note: SAB different because now HI = H + I due to pKa of -10

Genes: ADHFE1, ADH1A, ADH1B, ADH1C, ADH4, ADH5, ADH6, ADH7, COMT, ALDH3A1, ALDH1A3, ALDH3B1, ALDH3B2, HPD, DDC, MAOA, MAOB, AOC2, AOC3, AOC1, DCT, MOXD1, DBH, TYR, SULT1A1, SULT1A2, SULT1A3, FAH, DUOX2, DUOX1, HGD, TPO, GSTZ1, PNMT, COMTD1, ESD, TH, TYRP1, TAT, GOT1, GOT2, STS, SULT4A1, UGT1A1, UGT1A10, UGT1A3, UGT1A4, UGT1A5, UGT1A6, UGT1A7, UGT1A9, UGT2B10, UGT2B11, UGT2B15, UGT2B17, UGT2B4, UGT2B7, UGT2B28, GSTK1, PRDX6, MPO